Organism: Serratia proteamaculans (strain 568)

Regulator: HTH-type transcriptional repressor PurR, gene purR (Spro_2195), UniProt A8GDV6
  Function: Is the main repressor of the genes involved in the de novo synthesis of purine nucleotides, regulating purB, purC, purEK, purF, purHD, purL, purMN and guaBA expression. PurR is allosterically activated to bind its cognate DNA by binding the purine corepressors, hypoxanthine or guanine, thereby effecting transcription repression.

Pathway: purine nucleotide biosynthesis (purine metabolism) in Serratia proteamaculans (strain 568).
